phospho-2-dehydro-3-deoxyheptonate aldolase 3-deoxy-d-arabinoheptulosonate-7-phosphate synthase (PA2943)

Organism: Pseudomonas aeruginosa PAO1
Location: Cytoplasmic
General function: tryptophan biosynthetic process, cellular amino acid metabolic process, tyrosine biosynthetic process, L-phenylalanine biosynthetic process, biosynthetic process, aromatic amino acid family biosynthetic process
Specific function: hydrolase activity, acting on acid anhydrides, in phosphorus-containing anhydrides, 3-deoxy-7-phosphoheptulonate synthase activity, catalytic activity

Reactions:
phospho enolpyruvate + D-erythrose 4-phosphate + H 2O => 3-deoxy-D-arabino-heptulosonate-7-phosphate + phosphate
phosphoenolpyruvate + D-erythrose 4-phosphate + H2O => 3-deoxy-D-arabino-heptulosonate-7-phosphate + phosphate

Gene Ontology:
Function: hydrolase activity, acting on acid anhydrides, in phosphorus-containing anhydrides; 3-deoxy-7-phosphoheptulonate synthase activity; catalytic activity
Process: tryptophan biosynthetic process; cellular amino acid metabolic process; tyrosine biosynthetic process; L-phenylalanine biosynthetic process; biosynthetic process; aromatic amino acid family biosynthetic process